# SEMA3C-PlexinD1-Nrp1 complex

Organism: Homo sapiens
Source: CORUM
Purification: imaging technique
Reference: PMID 15239958

Subunits (3):
- NRP1 (neuropilin 1): Neuropilin-1
- PLXND1 (plexin D1): Plexin-D1
- SEMA3C (semaphorin 3C): Semaphorin-3C

Functions: angiogenesis; blood vessel development; vasculature development; heart development; cardiac muscle tissue development
